TGF-beta signaling pathway (part 1 of 2)
Source: PANTHER, through Pathway Commons. Organism: Homo sapiens.
Genes (92): ACVR1, ACVR1B, ACVR1C, ACVR2A, ACVR2B, ACVRL1, AMHR2, ATF2, BAMBI, BMP1, BMP10, BMP15, BMP2, BMP3, BMP4, BMP5, BMP6, BMP7, BMP8A, BMP8B, BMPR1A, BMPR1B, BMPR2, CITED1, CITED2, CREBBP, DCP1B, EP300, FKBP1A, FKBP1B, FKBP1C, FKBP2, FOSL1, FOXH1, GDF1, GDF10, GDF11, GDF15, GDF2, GDF3, GDF5, GDF6, GDF7, GDF9, GDNF, HRAS, INHBA, INHBB, INHBC, INHBE, JUN, JUNB, JUND, LEFTY1, LEFTY2, MAP3K7, MAP3K7CL, MAPK1, MAPK10, MAPK11, MAPK12, MAPK13, MAPK14, MAPK3, MAPK8, MAPK9, MSTN, NODAL, NRAS, RRAS, SKI, SKIL, SMAD1, SMAD2, SMAD3, SMAD4, SMAD5, SMAD6, SMAD7, SMAD9, SMURF1, SMURF2, SNIP1, TAB1, TGFB2, TGFB3, TGFBR1, TGFBR2, TLL1, TLL2, ZFYVE16, ZFYVE9
These relations were computed from reaction records, so a cited paper may support only one of the underlying steps.

Network:
- Each of ACVR2A, ACVR2B changes the state of SMAD1, SMAD5, SMAD9 [PMID 8653785, 9136927, 9748228, 9920917, 11100470, 17068149 and 2 more].
- BAMBI changes the state of BMP1, BMP10, BMP15, BMP2, BMP3, BMP4, BMP5, BMP6, BMP7, BMP8A, BMP8B, GDF1, GDF10, GDF11, GDF15, GDF2, GDF3, GDF5, GDF6, GDF7, GDF9, GDNF, INHBA, INHBB, INHBC, INHBE, LEFTY1, LEFTY2, MSTN, NODAL, TGFB2, TLL1, TLL2; TGFB3 [PMID 1333888, 7774578, 7988555, 8047140, 8242743, 8391934 and 6 more].
- BMP2 changes the state of MAP3K7 [PMID 9878061, 10748100]; SMAD1 [PMID 8653785, 9136927, 11100470]; SMAD5 [PMID 8653785, 9136927, 9442019, 10504300, 11100470, 15975920 and 1 more]; SMAD9 [PMID 8653785, 9136927, 10814522, 11100470, 15975920, 16931515].
- BMP4 changes the state of MAP3K7 [PMID 9878061, 10748100].
- BMP6 changes the state of SMAD1 [PMID 10504300, 16931515]; SMAD5 [PMID 9442019, 10504300, 15975920, 16931515].
- BMP7 changes the state of SMAD1 [PMID 9748228, 9920917, 10716993, 11376112, 11376113, 11927558 and 7 more].
- BMPR1A changes the state of MAP3K7 [PMID 9878061, 10748100]; SMAD1 [PMID 8653785, 9136927, 10232991, 10504300, 11100470, 11752631 and 6 more]; SMAD5 [PMID 8653785, 9136927, 9442019, 10504300, 11100470, 11752631 and 6 more]; SMAD9 [PMID 8653785, 9136927, 10814522, 11100470, 11752631, 15871923 and 5 more].
- BMPR1B changes the state of MAP3K7 [PMID 9878061, 10748100]; SMAD1 [PMID 8653785, 9136927, 9335504, 10232991, 10504300, 11100470 and 28 more]; SMAD5 [PMID 8653785, 9136927, 9442019, 10504300, 11100470, 11752631 and 6 more]; SMAD9 [PMID 8653785, 9136927, 10814522, 11100470, 11752631, 15871923 and 5 more].
- BMPR2 changes the state of MAP3K7 [PMID 9878061, 10748100]; SMAD1 [PMID 8653785, 9136927, 9748228, 9920917, 10504300, 10716993 and 13 more]; SMAD5 [PMID 8653785, 9136927, 9442019, 9748228, 9920917, 10504300 and 15 more]; SMAD9 [PMID 8653785, 9136927, 9748228, 9920917, 10716993, 10814522 and 14 more].
- FKBP1A changes the state of BMP1, BMP10, BMP15, BMP2, BMP3, BMP4, BMP5, BMP6, BMP7, BMP8A, BMP8B, GDF1, GDF10, GDF11, GDF15, GDF2, GDF3, GDF5, GDF6, GDF7, GDF9, GDNF, INHBA, INHBB, INHBC, INHBE, LEFTY1, LEFTY2, MSTN, NODAL, TGFB2, TLL1, TLL2; TGFB3 [PMID 9215638, 9335507, 9346908, 9463378, 9679059, 9865696 and 11 more].
- Each of FKBP1B, FKBP1C, FKBP2 changes the state of BMP1, BMP10, BMP15, BMP2, BMP3, BMP4, BMP5, BMP6, BMP7, BMP8A, BMP8B, GDF1, GDF10, GDF11, GDF15, GDF2, GDF3, GDF5, GDF6, GDF7, GDF9, GDNF, INHBA, INHBB, INHBC, INHBE, LEFTY1, LEFTY2, MSTN, NODAL, TGFB2, TGFB3, TLL1, TLL2.
- GDF2 changes the state of SMAD1, SMAD5, SMAD9 [PMID 9748228, 9920917, 17068149, 17311849, 19592636].
- HRAS changes the state of MAPK1 [PMID 3287375, 8635462, 10228164, 11689445, 11726503, 11889192 and 37 more]; MAPK3 [PMID 3287375, 11889192, 15035987, 15630448, 16364920, 16879721 and 30 more].
- INHBA changes the state of SMAD2 [PMID 11024047, 12063393, 14978253, 15087470, 16140969, 17906079 and 2 more].
- NRAS changes the state of MAPK1 [PMID 3287375, 8635462, 10228164, 11689445, 11726503, 12904306 and 33 more]; MAPK3 [PMID 3287375, 15035987, 15630448, 16364920, 16879721, 17603482 and 26 more].
- SMAD6 changes the state of SMAD1, SMAD4 [PMID 8653785, 9136927, 17289590]; SMAD2, SMAD3, SMAD5, SMAD9.
- SMAD7 changes the state of SMAD1 [PMID 8653785, 9136927, 10444327, 17289590, 21947082, 22344298 and 1 more]; SMAD2 [PMID 9335507, 9346908, 9865696, 10444327, 10757800, 10934479 and 5 more]; SMAD3 [PMID 9335507, 9865696, 10444327, 10757800, 11739411, 17327236 and 4 more]; SMAD4 [PMID 8653785, 9136927, 17289590, 18568018]; SMAD5, SMAD9.
- TAB1 changes the state of MAPK14.
- TGFB2 changes the state of SMAD2, SMAD3.
- TGFB3 changes the state of MAP3K7 [PMID 8533096, 12589052, 16157589, 17384642].
- TGFBR1 changes the state of MAP3K7 [PMID 8533096, 12589052, 16157589, 17384642]; SMAD2 [PMID 8980228, 9136927, 9335507, 9346908, 9346966, 9865696 and 49 more]; SMAD3 [PMID 9335507, 9865696, 10757800, 11100470, 11387212, 11438668 and 8 more].
- TGFBR2 changes the state of MAP3K7 [PMID 8533096, 12589052, 16157589, 17384642]; SMAD2 [PMID 9335507, 9346908, 9865696, 10757800, 10934479, 11027280 and 4 more]; SMAD3 [PMID 9335507, 9865696, 10757800, 11100470, 11387212, 11438668 and 3 more].
- ZFYVE16 changes the state of SMAD1, SMAD5, SMAD9 [PMID 8653785, 9136927, 11100470].
- ZFYVE9 changes the state of SMAD2 [PMID 9335507, 9346908, 9865696, 10757800, 10934479, 11100470 and 1 more]; SMAD3 [PMID 9335507, 9865696, 10757800, 11100470, 11739411, 17327236].
- ACVR1 controls phosphorylation of MAP3K7, MAP3K7CL; SMAD1, SMAD5, SMAD9 [PMID 9748228, 9920917, 10716993, 11376112, 11376113, 11752631 and 9 more]; SMAD2, SMAD3 [PMID 11752631, 16123801, 18021936].
- ACVR1B controls phosphorylation of MAP3K7, MAP3K7CL; SMAD1, SMAD5, SMAD9 [PMID 11752631, 16123801, 18021936]; SMAD2, SMAD3 [PMID 11024047, 11752631, 12063393, 14978253, 15087470, 16123801 and 5 more].
- Each of ACVR1C, GDF1, INHBA, INHBB, NODAL controls phosphorylation of MAP3K7, MAP3K7CL, SMAD1, SMAD5, SMAD9; SMAD2, SMAD3 [PMID 11024047, 12063393, 14978253, 15087470, 16140969, 17906079 and 2 more].
- Each of ACVR2A, ACVR2B controls phosphorylation of MAP3K7, MAP3K7CL; SMAD1, SMAD5, SMAD9 [PMID 9748228, 9920917, 17068149, 17311849, 19592636]; SMAD2, SMAD3 [PMID 11024047, 12063393, 14978253, 15087470, 16140969, 17906079 and 2 more].
- ACVRL1 controls phosphorylation of MAP3K7, MAP3K7CL; SMAD1, SMAD5, SMAD9 [PMID 9748228, 9920917, 10716993, 11376112, 11376113, 11752631 and 11 more]; SMAD2, SMAD3 [PMID 11752631, 16123801, 18021936].
- Each of AMHR2, BMP7 controls phosphorylation of MAP3K7, MAP3K7CL, SMAD2, SMAD3; SMAD1, SMAD5, SMAD9 [PMID 9748228, 9920917, 10716993, 11376112, 11376113, 11927558 and 6 more].
- Each of BMP1, BMP10, BMP15, BMP3, BMP5, BMP8A, BMP8B, GDF10, GDF11, GDF15, GDF3, GDF5, GDF6, GDF7, GDF9, GDNF, INHBC, INHBE, LEFTY1, LEFTY2, MSTN, TGFB2, TLL1, TLL2 controls phosphorylation of MAP3K7, MAP3K7CL, SMAD1, SMAD2, SMAD3, SMAD5, SMAD9.
- Each of BMP2, BMP4 controls phosphorylation of MAP3K7, MAP3K7CL, SMAD1, SMAD2, SMAD3; SMAD5 [PMID 9442019, 10504300, 15975920, 16931515]; SMAD9 [PMID 10814522, 15975920, 16931515].
- BMP6 controls phosphorylation of MAP3K7, MAP3K7CL, SMAD2, SMAD3, SMAD9; SMAD1 [PMID 10504300, 16931515]; SMAD5 [PMID 9442019, 10504300, 15975920, 16931515].
- BMPR1A controls phosphorylation of MAP3K7, MAP3K7CL; SMAD1 [PMID 10232991, 10504300, 11752631, 14687659, 15871923, 16123801 and 3 more]; SMAD2, SMAD3 [PMID 11752631, 15871923, 16123801, 16762360, 18021936]; SMAD5 [PMID 9442019, 10504300, 11752631, 15871923, 15975920, 16123801 and 3 more]; SMAD9 [PMID 10814522, 11752631, 15871923, 15975920, 16123801, 16762360 and 2 more].
- BMPR1B controls phosphorylation of MAP3K7, MAP3K7CL; SMAD1 [PMID 9136927, 9335504, 10232991, 10504300, 11752631, 14687659 and 26 more]; SMAD2 [PMID 8980228, 9136927, 9346908, 9346966, 11043574, 11752631 and 41 more]; SMAD3 [PMID 11752631, 15871923, 16123801, 16762360, 18021936]; SMAD5 [PMID 9442019, 10504300, 11752631, 15871923, 15975920, 16123801 and 3 more]; SMAD9 [PMID 10814522, 11752631, 15871923, 15975920, 16123801, 16762360 and 2 more].
- BMPR2 controls phosphorylation of MAP3K7, MAP3K7CL, SMAD2, SMAD3; SMAD1 [PMID 9748228, 9920917, 10504300, 10716993, 11376112, 11376113 and 10 more]; SMAD5 [PMID 9442019, 9748228, 9920917, 10504300, 10716993, 11376112 and 12 more]; SMAD9 [PMID 9748228, 9920917, 10716993, 10814522, 11376112, 11376113 and 11 more].
- GDF2 controls phosphorylation of MAP3K7, MAP3K7CL, SMAD2, SMAD3; SMAD1, SMAD5, SMAD9 [PMID 9748228, 9920917, 17068149, 17311849, 19592636].
- Each of HRAS, NRAS, RRAS controls phosphorylation of MAPK1, MAPK3.
- MAP3K7 controls phosphorylation of MAPK10, MAPK11, MAPK12, MAPK13, MAPK8, MAPK9; MAPK14 [PMID 12589052].
- Each of MAP3K7CL, TAB1 controls phosphorylation of MAPK10, MAPK11, MAPK12, MAPK13, MAPK14, MAPK8, MAPK9.
- Each of TGFB3, TGFBR2 controls phosphorylation of MAP3K7, MAP3K7CL; SMAD1, SMAD5, SMAD9 [PMID 9748228, 9920917, 10716993, 11376112, 11376113, 11927558 and 6 more]; SMAD2 [PMID 9335507, 9346908, 9865696, 10757800, 10934479, 11027280 and 3 more]; SMAD3 [PMID 9335507, 9865696, 10757800, 11387212, 11438668, 11739411 and 2 more].
- TGFBR1 controls phosphorylation of MAP3K7, MAP3K7CL; SMAD1, SMAD5, SMAD9 [PMID 9748228, 9920917, 10716993, 11376112, 11376113, 11752631 and 9 more]; SMAD2 [PMID 8980228, 9136927, 9335507, 9346908, 9346966, 9865696 and 48 more]; SMAD3 [PMID 9335507, 9865696, 10757800, 11387212, 11438668, 11739411 and 7 more].
- ZFYVE16 controls phosphorylation of SMAD1, SMAD2, SMAD3, SMAD5, SMAD9.
- ZFYVE9 controls phosphorylation of SMAD1, SMAD5, SMAD9; SMAD2 [PMID 9335507, 9346908, 9865696, 10757800, 10934479, 11739411]; SMAD3 [PMID 9335507, 9865696, 10757800, 11739411, 17327236].
- Found in complexes with one another: ACVR1, ACVR2A, BMP1 [PMID 11752591].
- Found in complexes with one another: ACVR1B, ACVR2A, BMP10 [PMID 11752591].
- Found in complexes with one another: ACVR1C, ACVR2A, BMP15 [PMID 11752591].
- Found in complexes with one another: ACVR2A, ACVRL1, BMP2 [PMID 11752591].
- Found in complexes with one another: ACVR2A, BMP3, BMPR1A [PMID 11752591, 15871923].
- Found in complexes with one another: ACVR2A, BMP4, BMPR1B [PMID 11752591, 15871923].
- Found in complexes with one another: ACVR2A, BMP5, TGFBR1 [PMID 11752591].
- Found in complexes with one another: ACVR1, ACVR2A, BMP6 [PMID 11752591].
- Found in complexes with one another: ACVR1, ACVR2A, BMP7 [PMID 11752591].
- Found in complexes with one another: ACVR1, ACVR2A, BMP8A.
- Found in complexes with one another: ACVR1, ACVR2A, BMP8B [PMID 11752591].
- Found in complexes with one another: ACVR1, ACVR2A, GDF1.
- Found in complexes with one another: ACVR1, ACVR2A, GDF10 [PMID 11752591].
- Found in complexes with one another: ACVR1, ACVR2A, GDF11 [PMID 11752591].
- Found in complexes with one another: ACVR1, ACVR2A, GDF15.
- Found in complexes with one another: ACVR1, ACVR2A, GDF2 [PMID 11752591].
- Found in complexes with one another: ACVR1, ACVR2A, GDF3 [PMID 11752591].
- Found in complexes with one another: ACVR1, ACVR2A, GDF5 [PMID 11752591].
- Found in complexes with one another: ACVR1, ACVR2A, GDF6 [PMID 11752591].
- Found in complexes with one another: ACVR1, ACVR2A, GDF7 [PMID 11752591].
- Found in complexes with one another: ACVR1, ACVR2A, GDF9 [PMID 11752591].
- Found in complexes with one another: ACVR1, ACVR2A, GDNF.
- Found in complexes with one another: ACVR1, ACVR2A, INHBA [PMID 11752591].
- Found in complexes with one another: ACVR1, ACVR2A, INHBB [PMID 11752591].
- Found in complexes with one another: ACVR1, ACVR2A, INHBC [PMID 11752591].
- Found in complexes with one another: ACVR1, ACVR2A, INHBE [PMID 11752591].
- Found in complexes with one another: ACVR1, ACVR2A, LEFTY1.
- Found in complexes with one another: ACVR1, ACVR2A, LEFTY2.
- Found in complexes with one another: ACVR1, ACVR2A, MSTN [PMID 11752591].
- Found in complexes with one another: ACVR1, ACVR2A, NODAL [PMID 11752591].
- Found in complexes with one another: ACVR1, ACVR2A, TGFB2 [PMID 11752591].
- Found in complexes with one another: ACVR1, ACVR2A, TGFB3 [PMID 11752591].
- Found in complexes with one another: ACVR1, ACVR2A, TLL1.
- Found in complexes with one another: ACVR1, ACVR2A, TLL2.
- Found in complexes with one another: ACVR1, ACVR2B, BMP1 [PMID 11752591].
- Found in complexes with one another: ACVR1B, ACVR2B, BMP10 [PMID 11752591].
- Found in complexes with one another: ACVR1C, ACVR2B, BMP15 [PMID 11752591].
- Found in complexes with one another: ACVR2B, ACVRL1, BMP2 [PMID 11752591].
- Found in complexes with one another: ACVR2B, BMP3, BMPR1A [PMID 11752591].
- Found in complexes with one another: ACVR2B, BMP4, BMPR1B [PMID 11752591].
- Found in complexes with one another: ACVR2B, BMP5, TGFBR1 [PMID 11752591].
- Found in complexes with one another: ACVR1B, ACVR2B, BMP6 [PMID 11752591].
- Found in complexes with one another: ACVR1B, ACVR2B, BMP7 [PMID 11752591].
- Found in complexes with one another: ACVR1B, ACVR2B, BMP8A.
- Found in complexes with one another: ACVR1B, ACVR2B, BMP8B [PMID 11752591].
- Found in complexes with one another: ACVR1B, ACVR2B, GDF1.
- Found in complexes with one another: ACVR1B, ACVR2B, GDF10 [PMID 11752591].
- Found in complexes with one another: ACVR1B, ACVR2B, GDF11 [PMID 11752591].
- Found in complexes with one another: ACVR1B, ACVR2B, GDF15.
- Found in complexes with one another: ACVR1B, ACVR2B, GDF2 [PMID 11752591].
- Found in complexes with one another: ACVR1B, ACVR2B, GDF3 [PMID 11752591].
- Found in complexes with one another: ACVR1B, ACVR2B, GDF5 [PMID 11752591].
- Found in complexes with one another: ACVR1B, ACVR2B, GDF6 [PMID 11752591].
- Found in complexes with one another: ACVR1B, ACVR2B, GDF7 [PMID 11752591].
- Found in complexes with one another: ACVR1B, ACVR2B, GDF9 [PMID 11752591].
- Found in complexes with one another: ACVR1B, ACVR2B, GDNF.
- Found in complexes with one another: ACVR1B, ACVR2B, INHBA [PMID 11752591].
- Found in complexes with one another: ACVR1B, ACVR2B, INHBB [PMID 11752591].
- Found in complexes with one another: ACVR1B, ACVR2B, INHBC [PMID 11752591].
- Found in complexes with one another: ACVR1B, ACVR2B, INHBE [PMID 11752591].
- Found in complexes with one another: ACVR1B, ACVR2B, LEFTY1.
- Found in complexes with one another: ACVR1B, ACVR2B, LEFTY2.
- Found in complexes with one another: ACVR1B, ACVR2B, MSTN [PMID 11752591].
- Found in complexes with one another: ACVR1B, ACVR2B, NODAL [PMID 11752591].
- Found in complexes with one another: ACVR1B, ACVR2B, TGFB2 [PMID 11752591].
- Found in complexes with one another: ACVR1B, ACVR2B, TGFB3 [PMID 11752591].
- Found in complexes with one another: ACVR1B, ACVR2B, TLL1.
- Found in complexes with one another: ACVR1B, ACVR2B, TLL2.
- Found in complexes with one another: ACVR1, AMHR2, BMP1 [PMID 11752591].
- Found in complexes with one another: ACVR1B, AMHR2, BMP10 [PMID 11752591].
- Found in complexes with one another: ACVR1C, AMHR2, BMP15 [PMID 11752591].
- Found in complexes with one another: ACVRL1, AMHR2, BMP2 [PMID 11752591].
- Found in complexes with one another: AMHR2, BMP3, BMPR1A [PMID 11752591].
- Found in complexes with one another: AMHR2, BMP4, BMPR1B [PMID 11752591].
- Found in complexes with one another: AMHR2, BMP5, TGFBR1 [PMID 11752591].
- Found in complexes with one another: ACVR1C, AMHR2, BMP6 [PMID 11752591].
- Found in complexes with one another: ACVR1C, AMHR2, BMP7 [PMID 11752591].
- Found in complexes with one another: ACVR1C, AMHR2, BMP8A.
- Found in complexes with one another: ACVR1C, AMHR2, BMP8B [PMID 11752591].
- Found in complexes with one another: ACVR1C, AMHR2, GDF1.
- Found in complexes with one another: ACVR1C, AMHR2, GDF10 [PMID 11752591].
- Found in complexes with one another: ACVR1C, AMHR2, GDF11 [PMID 11752591].
- Found in complexes with one another: ACVR1C, AMHR2, GDF15.
- Found in complexes with one another: ACVR1C, AMHR2, GDF2 [PMID 11752591].
- Found in complexes with one another: ACVR1C, AMHR2, GDF3 [PMID 11752591].
- Found in complexes with one another: ACVR1C, AMHR2, GDF5 [PMID 11752591].
- Found in complexes with one another: ACVR1C, AMHR2, GDF6 [PMID 11752591].
- Found in complexes with one another: ACVR1C, AMHR2, GDF7 [PMID 11752591].
- Found in complexes with one another: ACVR1C, AMHR2, GDF9 [PMID 11752591].
- Found in complexes with one another: ACVR1C, AMHR2, GDNF.
- Found in complexes with one another: ACVR1C, AMHR2, INHBA [PMID 11752591].
- Found in complexes with one another: ACVR1C, AMHR2, INHBB [PMID 11752591].
- Found in complexes with one another: ACVR1C, AMHR2, INHBC [PMID 11752591].
- Found in complexes with one another: ACVR1C, AMHR2, INHBE [PMID 11752591].
- Found in complexes with one another: ACVR1C, AMHR2, LEFTY1.
- Found in complexes with one another: ACVR1C, AMHR2, LEFTY2.
- Found in complexes with one another: ACVR1C, AMHR2, MSTN [PMID 11752591].
- Found in complexes with one another: ACVR1C, AMHR2, NODAL [PMID 11752591].
- Found in complexes with one another: ACVR1C, AMHR2, TGFB2 [PMID 11752591].
- Found in complexes with one another: ACVR1C, AMHR2, TGFB3 [PMID 11752591].
- Found in complexes with one another: ACVR1C, AMHR2, TLL1.
- Found in complexes with one another: ACVR1C, AMHR2, TLL2.
- Found in complexes with one another: ACVR1, BMP1, BMPR2 [PMID 11752591].
- Found in complexes with one another: ACVR1B, BMP10, BMPR2 [PMID 11752591, 15871923].
- Found in complexes with one another: ACVR1C, BMP15, BMPR2 [PMID 11752591, 15871923].
- Found in complexes with one another: ACVRL1, BMP2, BMPR2 [PMID 10232991, 11752591, 14687659, 15871923].
- Found in complexes with one another: BMP3, BMPR1A, BMPR2 [PMID 11752591, 14687659, 15871923].
- Found in complexes with one another: BMP4, BMPR1B, BMPR2 [PMID 11752591, 14687659, 15871923].